Pathway figure: KEGG pathway diagram for graft-vs.-host disease depicting the complex interplay of cellular and molecular interactions involved in the pathogenesis of graft-vs.-host disease (GVHD)
Paper: Uncovering hidden genetic risk factors for breast and ovarian cancers in BRCA-negative women: a machine learning approach in the Saudi population. Nofe Alganmi, et al. PeerJ Comput Sci. 2024;10:e1942. PMC11042021, F7
Candidate Homo sapiens genes, from OCR of the figure and alias matching: CD28, APC, CD4, TNF, GZMB

Caption: Key components include donor T cells, antigen-presenting cells (APCs) and various cytokines. The detailed interactions between these components highlighted the roles of immune response and inflammation in GVHD progression (Image source credit: Kanehisa Laboratories).
